Curated chemical-gene interactions, Comparative Toxicogenomics Database
Organism: Homo sapiens

The compound results in decreased activity of protein:
- CHEK1 (PMID 23897988)

Interactions in context:
- [the compound results in decreased activity of CHEK1 protein] which results in increased susceptibility to Doxorubicin (PMID 17085670)

Compound: SB 218078 (MeSH C404329)
